Pathway figure: CD36 ligand and signal transduction pathways leading to phagocytosis
Paper: The role of CD36 in immune function: bridging innate and adaptive responses. Xiang Zhang, et al. Front Immunol. 2026 Jan 27;17(NA). PMC12885996, F2
Automatic matches of the figure's words to Homo sapiens gene names (unchecked): CD36, SRC, LYN, SYK, CDC42

Caption: CD36 ligand and signal transduction pathways leading to phagocytosis. Binding of various ligands (oxLDL, TSP-1, PAMPs, Aβ peptides, apoptotic cells, oxidized phospholipids, fatty acids, AGEs) to CD36 on the plasma membrane triggers the recruitment of TLRs, forming a complex that initiates several downstream signaling pathways. Key signaling components include kinases and signaling enzymes such as the Src family (Src, Lyn, Fyn), PI3K/AKT, MAPKs, Syk, PLCγ, and PKC (blue); second messengers and reactive molecules like GTPases (Rac, Cdc42) (pink); inflammatory mediators including the caspase cascade (3, 8, 9) (orange). These pathways converge to facilitate cytoskeletal rearrangement and phagosome formation, thereby promoting phagocytosis. Oxidized Low-Density Lipoprotein (oxLDL), Thrombospondin-1 (TSP-1), Pathogen-Associated Molecular Patterns (PAMPs), Amyloid-Beta (Aβ), Advanced Glycation End-products (AGEs), Non-receptor Tyrosine Kinases (Src family), Proto-Oncogene Tyrosine-Protein Kinase Src (Src), Tyrosine-Protein Kinase Lyn (Lyn), Proto-Oncogene Tyrosine-Protein Kinase Fyn (Fyn), Phosphoinositide 3-Kinase/Protein Kinase B (PI3K/AKT), Mitogen-Activated Protein Kinases (MAPKs), Spleen Tyrosine Kinase (Syk), Phospholipase C Gamma (PLCγ), Protein Kinase C (PKC), and Guanosine Triphosphatases (GTPases) including Ras-related C3 Botulinum Toxin Substrate (Rac) and Cell Division Control Protein 42 (Cdc42)
